Organism: Deinococcus deserti (strain DSM 17065 / CIP 109153 / LMG 22923 / VCD115)

Sub-pathway: 5-aminolevulinate from L-glutamyl-tRNA(Glu)
Step 2 of 2: Glutamate-1-semialdehyde 2,1-aminomutase, gene hemL (Deide_15910), UniProt C1CWI8, EC 5.4.3.8
  (S)-4-amino-5-oxopentanoate = 5-aminolevulinate [RHEA:14265]
  Cofactors: pyridoxal 5'-phosphate
  Location: Cytoplasm
  Evidence for the pathway: by sequence model

Sub-pathway: coproporphyrinogen-III from 5-aminolevulinate
Step 2 of 4: Porphobilinogen deaminase, gene hemC (Deide_01510), UniProt C1CYD9, EC 2.5.1.61
  4 porphobilinogen + H2O = hydroxymethylbilane + 4 NH4(+) [RHEA:13185]
  Cofactors: dipyrromethane
  Evidence for the pathway: by sequence model

Pathway: protoporphyrin-IX biosynthesis (porphyrin-containing compound metabolism) in Deinococcus deserti (strain DSM 17065 / CIP 109153 / LMG 22923 / VCD115).
